Ubiquinone and other terpenoid-quinone biosynthesis in Streptomyces coelicolor A3(2)
Subsystem of Sco-GEM, a genome-scale metabolic model of Streptomyces coelicolor A3(2). It holds 4 reactions and 9 genes.
The model file names no subsystems; reactions are grouped by the subsystem or pathway that their identifiers have in BiGG, VMH, KEGG or MetaCyc, so a group may be only a fragment of its pathway.

1. S-adenosylmethione:2-demthylmenaquinole methyltransferase (menaquinone 9) (AMMQLT9), EC 2.1.1.163
   Demethylmenaquinol + S-Adenosyl-L-methionine → S-Adenosyl-L-homocysteine + H+ + Menaquinol 9  (cytoplasm)
   Genes: ubiE [SCO4556] or SC7H1.10 [SCO5940]

2. demethylmenaquinone methyltransferase (AMMQT9), EC 2.1.1.163
   2-Demethylmenaquinone + S-Adenosyl-L-methionine ⇌ S-Adenosyl-L-homocysteine + Menaquinone 9  (cytoplasm)
   Genes: ubiE [SCO4556] or SC7H1.10 [SCO5940]

3. NADH dehydrogenase (menaquinone-9 & 0 protons) (NADH10b), EC 1.6.99.3, 1.6.5.2
   H+ + Menaquinone 9 + NADH → Menaquinol 9 + NAD+  (cytoplasm)
   Genes: SCO3092 or SC4B10.02 [SCO7101] or SC5F8.29c [SCO7319] or SC1E6.05 [SCO6496] or SCJ1.07 [SCO0158] or SCD72A.05 [SCO4119] or SCO4593

4. 1,4-dihydroxy-2-naphthoate prenyltransferase (DHNAOT9)
   1,4-Dihydroxy-2-naphthoate + all-trans-Nonaprenyl diphosphate → 2-Demethylmenaquinone + CO2 + 2 H+ + Diphosphate  (cytoplasm)

Genes: ubiE, SC7H1.10, SCO3092, SC4B10.02, SC5F8.29c, SC1E6.05, SCJ1.07, SCD72A.05, SCO4593